Acetylcholine (part 1 of 3)
Rattus norvegicus, Comparative Toxicogenomics Database, MeSH D000109

Acetylcholine results in increased activity of protein:
- Ache (PMID 20396698)
- Chrm1 (PMID 14534362)
- Chrm3 (PMID 11755166)
- Chrna7 (PMID 15885267)

Acetylcholine results in increased expression of mRNA:
- Crh, Pomc (PMID 7588217)
- Th (PMID 29246838)

Acetylcholine results in increased phosphorylation of protein:
- Nos3 (PMID 25108154)
- Ppp1r14a (PMID 18577381)

Acetylcholine binds to protein:
- Chrm3 (PMID 12435818)

Acetylcholine results in increased expression of protein:
- Pomc (PMID 7588217)

Acetylcholine affects the activity of protein:
- Sod1 (PMID 9024144)

Interactions in context:
- ABCC8 protein inhibits the reaction [Acetylcholine promotes the reaction [KCNJ8 protein results in increased transport of Potassium]] (PMID 15894309)
- [Botulinum Toxins, Type A results in increased expression of and results in increased activity of ACHE protein] which results in decreased abundance of Acetylcholine (PMID 37507053)
- Rivastigmine inhibits the reaction [[Botulinum Toxins, Type A results in increased expression of and results in increased activity of ACHE protein] which results in decreased abundance of Acetylcholine] (PMID 37507053)
- [Soman results in decreased activity of ACHE protein] which results in increased abundance of Acetylcholine (PMID 19100287)
- ADORA2A protein results in increased susceptibility to Acetylcholine (PMID 16616212)
- ZM 241385 inhibits the reaction [ADORA2A protein results in increased susceptibility to Acetylcholine] (PMID 16616212)
- APP protein modified form inhibits the reaction [Nicotine results in increased secretion of Acetylcholine] (PMID 16474004)
- spiro(imidazo-(1,2-a)pyridine-3,2-indan)-2(3H)-one inhibits the reaction [APP protein modified form inhibits the reaction [Nicotine results in increased secretion of Acetylcholine]] (PMID 16474004)
- CALCA protein results in increased susceptibility to Acetylcholine (PMID 16616212)
- calcitonin gene-related peptide (8-37) inhibits the reaction [CALCA protein results in increased susceptibility to Acetylcholine] (PMID 16616212)
- Pregnenolone inhibits the reaction [Acetylcholine binds to CHRM1 protein] (PMID 15900516)
- Progesterone inhibits the reaction [Acetylcholine binds to CHRM1 protein] (PMID 15900516)
- Propofol inhibits the reaction [Acetylcholine results in increased activity of CHRM1 protein] (PMID 14534362)
- Pregnenolone inhibits the reaction [Acetylcholine binds to CHRM3 protein] (PMID 15900516)
- Progesterone inhibits the reaction [Acetylcholine binds to CHRM3 protein] (PMID 15900516)
- WIN 62577 analog inhibits the reaction [Acetylcholine binds to CHRM3 protein] (PMID 12435818)
- WIN 62577 promotes the reaction [Acetylcholine binds to CHRM3 protein] (PMID 12435818)
- Acetylcholine binds to and results in increased activity of [CHRNA1 protein binds to CHRNA1 protein binds to CHRNB1 protein binds to CHRND protein binds to CHRNE protein] (PMID 22461452)
- Acetylcholine binds to and results in increased activity of [CHRNA1 protein binds to CHRNA1 protein binds to CHRNB1 protein binds to CHRNG protein binds to CHRND protein] (PMID 22461452)
- Acetylcholine results in increased activity of [CHRNA1 protein binds to CHRNB2 protein] (PMID 19619141)
- LYNX1 protein promotes the reaction [Acetylcholine results in increased activity of [CHRNA1 protein binds to CHRNB2 protein]] (PMID 19619141)
- LYPD1 protein promotes the reaction [Acetylcholine results in increased activity of [CHRNA1 protein binds to CHRNB2 protein]] (PMID 19619141)
- Acetylcholine binds to and results in increased activity of [CHRNB2 protein binds to CHRNA2 protein] (PMID 7808438)
- Acetylcholine binds to and results in increased activity of [CHRNB4 protein binds to CHRNA2 protein] (PMID 7808438)
- Tubocurarine inhibits the reaction [Acetylcholine binds to and results in increased activity of [CHRNB2 protein binds to CHRNA2 protein]] (PMID 7808438)
- Tubocurarine promotes the reaction [Acetylcholine binds to and results in increased activity of [CHRNB4 protein binds to CHRNA2 protein]] (PMID 7808438)
- Acetylcholine binds to and results in increased activity of [CHRNB2 protein binds to CHRNA3 protein] (PMID 7808438)
- Acetylcholine binds to and results in increased activity of [CHRNB4 protein binds to CHRNA3 protein] (PMID 7808438)
- Acetylcholine results in increased activity of [CHRNA3 protein binds to CHRNB2 protein] (PMID 15885267)
- [Mercuric Chloride co-treated with Acetylcholine] affects the activity of [CHRNA3 protein binds to CHRNB4 protein] (PMID 12130716)
- Tetrachloroethylene inhibits the reaction [Acetylcholine results in increased activity of [CHRNA3 protein binds to CHRNB2 protein]] (PMID 15885267)
- Toluene inhibits the reaction [Acetylcholine results in increased activity of [CHRNA3 protein binds to CHRNB2 protein]] (PMID 15885267)
- Tubocurarine inhibits the reaction [Acetylcholine binds to and results in increased activity of [CHRNB2 protein binds to CHRNA3 protein]] (PMID 7808438)
- Tubocurarine promotes the reaction [Acetylcholine binds to and results in increased activity of [CHRNB4 protein binds to CHRNA3 protein]] (PMID 7808438)
- Acetylcholine analog binds to [CHRNA4 protein binds to CHRNB2 protein] (PMID 19252481)
- Acetylcholine binds to and results in increased activity of [CHRNA4 protein binds to CHRNB2 protein] (PMID 11812690)
- Acetylcholine binds to [CHRNA4 protein binds to CHRNB2 protein] (PMID 19252481)
- Acetylcholine results in increased activity of [CHRNA4 protein binds to CHRNA4 protein binds to CHRNA4 protein binds to CHRNB2 protein binds to CHRNB2 protein] (PMID 39800138)
- Acetylcholine results in increased activity of [CHRNA4 protein binds to CHRNA4 protein binds to CHRNB2 protein binds to CHRNB2 protein binds to CHRNB2 protein] (PMID 39800138)
- Acetylcholine results in increased activity of [CHRNA4 protein binds to CHRNB2 protein] (PMID 15885267, 39800138)
- [CHRNA4 protein binds to CHRNA4 protein binds to CHRNA4 protein binds to CHRNB2 protein mutant form binds to CHRNB2 protein mutant form] which results in increased susceptibility to Acetylcholine (PMID 39800138)
- [CHRNA4 protein binds to CHRNA4 protein binds to CHRNB2 protein mutant form binds to CHRNB2 protein mutant form binds to CHRNB2 protein mutant form] which results in decreased susceptibility to Acetylcholine (PMID 39800138)
- [CHRNA4 protein binds to CHRNB2 protein mutant form] which results in increased susceptibility to Acetylcholine (PMID 39800138)
- [CHRNA4 protein co-treated with CHRNB2 protein] affects the reaction [Barium results in increased susceptibility to Acetylcholine] (PMID 12754307)
- [CHRNA4 protein co-treated with CHRNB2 protein] affects the reaction [Calcium results in increased susceptibility to Acetylcholine] (PMID 12754307)
- [CHRNA4 protein co-treated with CHRNB2 protein] affects the susceptibility to Acetylcholine (PMID 12754307)
- [CHRNA4 protein co-treated with CHRNB2 protein mutant form] inhibits the reaction [Calcium results in increased susceptibility to Acetylcholine] (PMID 12754307)
- [CHRNA4 protein mutant form co-treated with CHRNB2 protein] inhibits the reaction [Barium results in increased susceptibility to Acetylcholine] (PMID 12754307)
- [CHRNA4 protein mutant form co-treated with CHRNB2 protein] inhibits the reaction [Calcium results in increased susceptibility to Acetylcholine] (PMID 12754307)
- clothianidin inhibits the reaction [Acetylcholine results in increased activity of [CHRNA4 protein binds to CHRNA4 protein binds to CHRNA4 protein binds to CHRNB2 protein binds to CHRNB2 protein]] (PMID 39800138)
- Dihydro-beta-Erythroidine inhibits the reaction [[pozanicline binds to and results in increased activity of [CHRNA4 protein binds to CHRNB2 protein]] which results in increased secretion of Acetylcholine] (PMID 18385335)
- [Ethinyl Estradiol co-treated with Acetylcholine] results in increased activity of [CHRNA4 protein binds to CHRNB2 protein] (PMID 11517245)
- Excitatory Amino Acid Antagonists inhibits the reaction [[pozanicline binds to and results in increased activity of [CHRNA4 protein binds to CHRNB2 protein]] which results in increased secretion of Acetylcholine] (PMID 18385335)
- FG 9041 inhibits the reaction [[pozanicline binds to and results in increased activity of [CHRNA4 protein binds to CHRNB2 protein]] which results in increased secretion of Acetylcholine] (PMID 18385335)
- flupyradifurone inhibits the reaction [Acetylcholine results in increased activity of [CHRNA4 protein binds to CHRNA4 protein binds to CHRNA4 protein binds to CHRNB2 protein binds to CHRNB2 protein]] (PMID 39800138)
- flupyradifurone inhibits the reaction [Acetylcholine results in increased activity of [CHRNA4 protein binds to CHRNA4 protein binds to CHRNB2 protein binds to CHRNB2 protein binds to CHRNB2 protein]] (PMID 39800138)
- imidacloprid inhibits the reaction [Acetylcholine results in increased activity of [CHRNA4 protein binds to CHRNA4 protein binds to CHRNA4 protein binds to CHRNB2 protein binds to CHRNB2 protein]] (PMID 39800138)
- imidacloprid inhibits the reaction [Acetylcholine results in increased activity of [CHRNA4 protein binds to CHRNA4 protein binds to CHRNB2 protein binds to CHRNB2 protein binds to CHRNB2 protein]] (PMID 39800138)
- Mecamylamine inhibits the reaction [[pozanicline binds to and results in increased activity of [CHRNA4 protein binds to CHRNB2 protein]] which results in increased secretion of Acetylcholine] (PMID 18385335)
- [Mercuric Chloride co-treated with Acetylcholine] affects the activity of [CHRNA4 protein binds to CHRNB2 protein] (PMID 12130716)
- [Mercuric Chloride co-treated with Acetylcholine] affects the activity of [CHRNA4 protein binds to CHRNB4 protein] (PMID 12130716)
- [pozanicline binds to and results in increased activity of [CHRNA4 protein binds to CHRNB2 protein]] which results in increased secretion of Acetylcholine (PMID 18385335)
- sulfoxaflor inhibits the reaction [Acetylcholine results in increased activity of [CHRNA4 protein binds to CHRNA4 protein binds to CHRNA4 protein binds to CHRNB2 protein binds to CHRNB2 protein]] (PMID 39800138)
- sulfoxaflor inhibits the reaction [Acetylcholine results in increased activity of [CHRNA4 protein binds to CHRNA4 protein binds to CHRNB2 protein binds to CHRNB2 protein binds to CHRNB2 protein]] (PMID 39800138)
- Tetrachloroethylene inhibits the reaction [Acetylcholine results in increased activity of [CHRNA4 protein binds to CHRNB2 protein]] (PMID 15885267)
- Toluene inhibits the reaction [Acetylcholine results in increased activity of [CHRNA4 protein binds to CHRNB2 protein]] (PMID 15885267)
- Urethane promotes the reaction [Acetylcholine binds to and results in increased activity of [CHRNA4 protein binds to CHRNB2 protein]] (PMID 11812690)
- 1,2-linoleoylphosphatidylcholine promotes the reaction [Acetylcholine results in increased activity of CHRNA7 protein] (PMID 19100751)
- Acetylcholine affects the reaction [iodo-alpha-bungarotoxin binds to CHRNA7 protein] (PMID 19448648)
- Bungarotoxins inhibits the reaction [Acetylcholine results in increased activity of CHRNA7 protein] (PMID 19448648)
- methyllycaconitine inhibits the reaction [Acetylcholine results in increased activity of CHRNA7 protein] (PMID 19448648)
- Tetrachloroethylene inhibits the reaction [Acetylcholine results in increased activity of CHRNA7 protein] (PMID 15885267)
- Toluene inhibits the reaction [Acetylcholine results in increased activity of CHRNA7 protein] (PMID 15885267)
- Acetylcholine results in increased activity of [NACHRA8 protein co-treated with CHRNB2 protein] (PMID 25459289)
- Acetylcholine results in increased activity of [NACHRALPHA1 protein co-treated with CHRNB2 protein] (PMID 16981889, 19046356, 25459289)
- Acetylcholine results in increased activity of [NACHRALPHA1 protein co-treated with NACHRALPHA2 protein co-treated with CHRNB2 protein] (PMID 19046356)
- Acetylcholine results in increased activity of [NACHRALPHA2 protein co-treated with CHRNB2 protein] (PMID 19046356)
- Bungarotoxins inhibits the reaction [Acetylcholine results in increased activity of [NACHRALPHA1 protein co-treated with CHRNB2 protein]] (PMID 19046356)
- Bungarotoxins inhibits the reaction [Acetylcholine results in increased activity of [NACHRALPHA1 protein co-treated with NACHRALPHA2 protein co-treated with CHRNB2 protein]] (PMID 19046356)
- Bungarotoxins inhibits the reaction [Acetylcholine results in increased activity of [NACHRALPHA2 protein co-treated with CHRNB2 protein]] (PMID 19046356)
- acetovanillone inhibits the reaction [EDN1 protein results in decreased susceptibility to Acetylcholine] (PMID 20977430)
- Catechin inhibits the reaction [EDN1 protein results in decreased susceptibility to Acetylcholine] (PMID 20977430)
- EDN1 protein results in decreased susceptibility to Acetylcholine (PMID 20977430)
- Polyphenols inhibits the reaction [EDN1 protein results in decreased susceptibility to Acetylcholine] (PMID 20977430)
- [2,4-diaminohypoxanthine results in decreased activity of GCH1 protein] which affects the susceptibility to Acetylcholine (PMID 12855421)
- [chromium mesoporphyrin results in decreased activity of HMOX1 protein] inhibits the reaction [Desoxycorticosterone Acetate results in decreased susceptibility to Acetylcholine] (PMID 14693679)
- HMOX1 protein affects the susceptibility to Acetylcholine (PMID 16309587)
- Acetylcholine promotes the reaction [KCNJ8 protein results in increased transport of Potassium] (PMID 15894309)
- KCNMA1 protein affects the susceptibility to Acetylcholine (PMID 22226998)
- AICA ribonucleotide inhibits the reaction [Palmitic Acid inhibits the reaction [Acetylcholine results in increased phosphorylation of NOS3 protein]] (PMID 25108154)
- Metformin inhibits the reaction [Palmitic Acid inhibits the reaction [Acetylcholine results in increased phosphorylation of NOS3 protein]] (PMID 25108154)
- NOS3 protein results in increased susceptibility to [Acetylcholine co-treated with Phenylephrine] (PMID 10954898)
- Palmitic Acid inhibits the reaction [Acetylcholine results in increased phosphorylation of NOS3 protein] (PMID 25108154)
- Resveratrol inhibits the reaction [Palmitic Acid inhibits the reaction [Acetylcholine results in increased phosphorylation of NOS3 protein]] (PMID 25108154)
- Salicylic Acid inhibits the reaction [Palmitic Acid inhibits the reaction [Acetylcholine results in increased phosphorylation of NOS3 protein]] (PMID 25108154)
- Atropine inhibits the reaction [Acetylcholine results in increased expression of POMC protein] (PMID 7588217)
- Pentobarbital inhibits the reaction [Acetylcholine results in increased expression of POMC protein] (PMID 7588217)
- Beclomethasone inhibits the reaction [Acetylcholine results in increased phosphorylation of PPP1R14A protein] (PMID 18577381)
- Prednisolone inhibits the reaction [Acetylcholine results in increased phosphorylation of PPP1R14A protein] (PMID 18577381)
- [[Antigens, Bacterial co-treated with Allergens] results in increased expression of and results in increased activity of RHOA protein] which results in increased susceptibility to Acetylcholine (PMID 18391481)
- Beclomethasone inhibits the reaction [[[Antigens, Bacterial co-treated with Allergens] results in increased expression of and results in increased activity of RHOA protein] which results in increased susceptibility to Acetylcholine] (PMID 18391481)
- Prednisolone inhibits the reaction [[[Antigens, Bacterial co-treated with Allergens] results in increased expression of and results in increased activity of RHOA protein] which results in increased susceptibility to Acetylcholine] (PMID 18391481)
- [1-(3-(4-(3-chlorophenyl)-1-piperazinyl)propyl)-3,4-dihydro-5-methoxy-2(1H)-quinolinone binds to and results in increased activity of SIGMAR1 protein] which results in increased secretion of Acetylcholine (PMID 11907181)
- [N,N-dipropyl-2-(4-methoxy-3-(2-phenylethoxy)phenyl)ethylamine monohydrochloride binds to and results in decreased activity of SIGMAR1 protein] inhibits the reaction [1-(3-(4-(3-chlorophenyl)-1-piperazinyl)propyl)-3,4-dihydro-5-methoxy-2(1H)-quinolinone results in increased secretion of Acetylcholine] (PMID 11907181)
- SIRT1 protein affects the susceptibility to Acetylcholine (PMID 23422569)
- TAC1 protein affects the abundance of Acetylcholine (PMID 11020227)
- Urethane affects the reaction [TAC1 protein affects the abundance of Acetylcholine] (PMID 11020227)
- conotoxin AuIB inhibits the reaction [Acetylcholine results in increased expression of TH mRNA] (PMID 29246838)
- conotoxin AuIB inhibits the reaction [imidacloprid promotes the reaction [Acetylcholine results in increased expression of TH mRNA]] (PMID 29246838)
- imidacloprid promotes the reaction [Acetylcholine results in increased expression of TH mRNA] (PMID 29246838)
- triethyl-(beta-4-stilbenoxyethyl)ammonium inhibits the reaction [Acetylcholine results in increased expression of TH mRNA] (PMID 29246838)
- triethyl-(beta-4-stilbenoxyethyl)ammonium inhibits the reaction [imidacloprid promotes the reaction [Acetylcholine results in increased expression of TH mRNA]] (PMID 29246838)
- 1-(2-(3-(4-methoxyphenyl)propoxy)-4-methoxyphenylethyl)-1H-imidazole inhibits the reaction [Acetylcholine promotes the reaction [TRPC6 protein results in increased uptake of Calcium]] (PMID 11535132)
- 1-oleoyl-2-acetoyl-sn-glycerol promotes the reaction [Acetylcholine promotes the reaction [TRPC6 protein results in increased uptake of Calcium]] (PMID 11535132)
- 2-aminoethyl diphenylborinate inhibits the reaction [Acetylcholine promotes the reaction [TRPC6 protein results in increased uptake of Calcium]] (PMID 11535132)
- Acetylcholine promotes the reaction [TRPC6 protein results in increased uptake of Calcium] (PMID 11535132)
- Acetylcholine promotes the reaction [TRPC6 protein results in increased uptake of Manganese] (PMID 11535132)

Effects on cell and tissue processes:
- [bisphenol A results in increased acetylcholine metabolic process] which results in decreased abundance of Acetylcholine, in Brain (PMID 35648353)
- [[Cesium-137 results in increased positive regulation of response to gamma radiation] which results in increased acetylcholine metabolic process] which results in decreased abundance of Acetylcholine, in Brain (PMID 35648353)
- [Cisplatin affects acetylcholine metabolic process] which results in decreased abundance of Acetylcholine, in CA3 Region, Hippocampal (PMID 38437957)
- [decabromobiphenyl ether affects acetylcholine metabolic process] which results in decreased abundance of Acetylcholine, in Serum (PMID 38808594)
- [Isoflurane affects acetylcholine metabolic process] which results in decreased abundance of Acetylcholine, in Hippocampus (PMID 28084090)
- Ondansetron inhibits the reaction [[Cisplatin affects acetylcholine metabolic process] which results in decreased abundance of Acetylcholine], in CA3 Region, Hippocampal (PMID 38437957)
- [Pentylenetetrazole affects acetylcholine metabolic process] which results in decreased abundance of Acetylcholine, in Hippocampus (PMID 32653415)
- rhodioloside inhibits the reaction [[Isoflurane affects acetylcholine metabolic process] which results in decreased abundance of Acetylcholine], in Hippocampus (PMID 28084090)
- Sitagliptin Phosphate inhibits the reaction [[Pentylenetetrazole affects acetylcholine metabolic process] which results in decreased abundance of Acetylcholine], in Hippocampus (PMID 32653415)
- [[sodium arsenite results in increased abundance of Arsenic] which affects acetylcholine metabolic process] which results in increased abundance of Acetylcholine, in Cerebral Cortex (PMID 29233033)
- [[sodium arsenite results in increased abundance of Arsenic] which affects acetylcholine metabolic process] which results in increased abundance of Acetylcholine, in Cerebellum (PMID 29233033)
- [[sodium arsenite results in increased abundance of Arsenic] which affects acetylcholine metabolic process] which results in increased abundance of Acetylcholine, in Hippocampus (PMID 29233033)
- Vitamin E inhibits the reaction [[[sodium arsenite results in increased abundance of Arsenic] which affects acetylcholine metabolic process] which results in increased abundance of Acetylcholine], in Cerebral Cortex (PMID 29233033)
- Vitamin E inhibits the reaction [[[sodium arsenite results in increased abundance of Arsenic] which affects acetylcholine metabolic process] which results in increased abundance of Acetylcholine], in Cerebellum (PMID 29233033)
- Vitamin E inhibits the reaction [[[sodium arsenite results in increased abundance of Arsenic] which affects acetylcholine metabolic process] which results in increased abundance of Acetylcholine], in Hippocampus (PMID 29233033)
- [zinc chloride results in increased abundance of Zinc] inhibits the reaction [[[sodium arsenite results in increased abundance of Arsenic] which affects acetylcholine metabolic process] which results in increased abundance of Acetylcholine], in Cerebral Cortex (PMID 29233033)
- [zinc chloride results in increased abundance of Zinc] inhibits the reaction [[[sodium arsenite results in increased abundance of Arsenic] which affects acetylcholine metabolic process] which results in increased abundance of Acetylcholine], in Cerebellum (PMID 29233033)
- [zinc chloride results in increased abundance of Zinc] inhibits the reaction [[[sodium arsenite results in increased abundance of Arsenic] which affects acetylcholine metabolic process] which results in increased abundance of Acetylcholine], in Hippocampus (PMID 29233033)
- [epibatidine results in increased adaptation of signaling pathway] inhibits the reaction [Acetylcholine results in increased positive regulation of monoatomic ion transmembrane transport], in Ganglia, Spinal, Neurons, Cells, Cultured (PMID 11600638)
- [epibatidine results in increased adaptation of signaling pathway] which results in decreased susceptibility to Acetylcholine, in Ganglia, Spinal, Neurons, Cells, Cultured (PMID 11600638)
- [colistinmethanesulfonic acid affects amine metabolic process] which results in increased abundance of Acetylcholine, in Liver (PMID 35189178)
- Acetylcholine inhibits the reaction [EDN1 protein results in increased artery smooth muscle contraction], in Cerebral Arteries (PMID 27212444)
- Acetylcholine inhibits the reaction [Phenylephrine results in increased artery smooth muscle contraction], in Aorta, Thoracic (PMID 23921152)
- Butyric Acid inhibits the reaction [sodium arsenite inhibits the reaction [Acetylcholine inhibits the reaction [Phenylephrine results in increased artery smooth muscle contraction]]], in Aorta, Thoracic (PMID 23921152)
- Dimercaprol inhibits the reaction [sodium arsenite inhibits the reaction [Acetylcholine inhibits the reaction [Phenylephrine results in increased artery smooth muscle contraction]]], in Aorta, Thoracic (PMID 23921152)
- pimagedine inhibits the reaction [sodium arsenite inhibits the reaction [Acetylcholine inhibits the reaction [Phenylephrine results in increased artery smooth muscle contraction]]], in Aorta, Thoracic (PMID 23921152)
- sodium arsenite inhibits the reaction [Acetylcholine inhibits the reaction [Phenylephrine results in increased artery smooth muscle contraction]], in Aorta, Thoracic (PMID 23921152)
- Tobacco Smoke Pollution affects the reaction [Acetylcholine inhibits the reaction [EDN1 protein results in increased artery smooth muscle contraction]], in Cerebral Arteries (PMID 27212444)
- Acetylcholine results in increased calcium-mediated signaling, in Kidney Medulla, Blood Vessels, Endothelial Cells (PMID 18945826)
- Ouabain inhibits the reaction [Acetylcholine results in increased calcium-mediated signaling], in Kidney Medulla, Blood Vessels, Endothelial Cells (PMID 18945826)
- Acetylcholine inhibits the reaction [Phenylephrine results in increased cardiac muscle contraction], in Aorta (PMID 9880127)
- Acetylcholine results in increased intestine smooth muscle contraction, in Ileum (PMID 19196500)
- Acetylcholine results in increased intestine smooth muscle contraction, in Jejunum (PMID 19196500)
- iberogast analog inhibits the reaction [Trinitrobenzenesulfonic Acid inhibits the reaction [Acetylcholine results in increased intestine smooth muscle contraction]], in Ileum (PMID 19196500)
- iberogast analog inhibits the reaction [Trinitrobenzenesulfonic Acid inhibits the reaction [Acetylcholine results in increased intestine smooth muscle contraction]], in Jejunum (PMID 19196500)
- iberogast inhibits the reaction [Trinitrobenzenesulfonic Acid inhibits the reaction [Acetylcholine results in increased intestine smooth muscle contraction]], in Ileum (PMID 19196500)
- iberogast inhibits the reaction [Trinitrobenzenesulfonic Acid inhibits the reaction [Acetylcholine results in increased intestine smooth muscle contraction]], in Jejunum (PMID 19196500)
- Trinitrobenzenesulfonic Acid inhibits the reaction [Acetylcholine results in increased intestine smooth muscle contraction], in Ileum (PMID 19196500)
- Trinitrobenzenesulfonic Acid inhibits the reaction [Acetylcholine results in increased intestine smooth muscle contraction], in Jejunum (PMID 19196500)
- Acetylcholine results in increased membrane depolarization, in Ganglia, Sympathetic, Neurons, Cells, Cultured (PMID 28641963)
- ezogabine inhibits the reaction [Acetylcholine results in increased membrane depolarization], in Ganglia, Sympathetic, Neurons, Cells, Cultured (PMID 28641963)
- Acetylcholine results in increased muscle contraction, in Urinary Bladder (PMID 29852128)
- Cisplatin promotes the reaction [Acetylcholine results in increased muscle contraction], in Urinary Bladder (PMID 29852128)
- Venlafaxine Hydrochloride inhibits the reaction [Cisplatin promotes the reaction [Acetylcholine results in increased muscle contraction]], in Urinary Bladder (PMID 29852128)
- 1,3-dimethoxy-5-methyl-2-(3-methyl-6-(1-methylethenyl)-2-cyclohexen-1-yl)benzene inhibits the reaction [4-(3-3,4-p-menthadien-(1,8)-yl)olivetol inhibits the reaction [Streptozocin promotes the reaction [Acetylcholine results in increased negative regulation of heart contraction]]], in Vagus Nerve (PMID 29274332)
- 4-(3-3,4-p-menthadien-(1,8)-yl)olivetol inhibits the reaction [Streptozocin promotes the reaction [Acetylcholine results in increased negative regulation of heart contraction]], in Vagus Nerve (PMID 29274332)
- Acetylcholine results in increased negative regulation of heart contraction, in Vagus Nerve (PMID 29274332)
- Streptozocin promotes the reaction [Acetylcholine results in increased negative regulation of heart contraction], in Vagus Nerve (PMID 29274332)
